Organism: Homo sapiens
Source: CollecTRI
Content: signed transcription factor to target gene interactions collected from curated and text-mined resources

Activated targets (1):
- CDKN1A (cyclin dependent kinase inhibitor 1A): TRRUST; PMID 15897882

Repressed targets (8):
- ABCB1 (ATP binding cassette subfamily B member 1): TRRUST (sign from the factor's usual mode); PMID 20646448
- CTBP2 (C-terminal binding protein 2): TRRUST (sign from the factor's usual mode); PMID 23393140
- HIF1A (hypoxia inducible factor 1 subunit alpha): TRRUST; PMID 19046997
- MEF2C (myocyte enhancer factor 2C): TRRUST; PMID 23620283
- NOX1 (NADPH oxidase 1): TRRUST; PMID 20171273
- TP53 (tumor protein p53): TRRUST (sign from the factor's usual mode); PMID 12851404
- VEGFA (vascular endothelial growth factor A): TRRUST; PMID 18644116, 19046997
- VIM (vimentin): TRRUST; PMID 22236966

Transcription factor: HIPK2 (homeodomain interacting protein kinase 2)
